Lipid Kinase Activity: PI3Ks are classically well known for this lipid kinase activity
Scaffolding function of PI3Kgamma emerges from enzyme’s shadow. Maradumane L Mohan, et al. J Mol Biol. ;429(6):763-772. PMC5390685, F1

Lipid Kinase Activity: PI3Ks are classically well known for this lipid kinase activity. Cytosolic PI3K is recruited to the plasma membrane following an extracellular signal that could range from growth factors like insulin, epidermal growth factor (EGF) to hormones like epinephrine, norepinephrine which are G-protein coupled receptor agonists. Class I PI3Ks will use the phosphoinositide 4,5-bis-phosphate (PtdIns (4,5)P2 or PIP2), a component of inner leaflet of the plasma membrane as a substrate to generate D-3 phosphorylated PtdIns (3,4,5)P3 (PIP3) products. These D-3 phosphoinositides activate multiple downstream signaling pathways including the well known anti-apoptotic pathway of phosphoinositide dependent kinase 1 (PDK1) - protein kinase B (Akt) axis. PI3K-Phosphoinsotide 3-kinsae. PM - Plasma Membrane.

Candidate Homo sapiens genes, from OCR of the figure and alias matching: PIK3R4, PIK3CG, PIK3CA, PIK3R5, PIK3R6, AKT3, AKT1, PIK3CB, AKT2, PDK1, PIK3R3, PIK3CD
